SPTAN1: innate immunity interactions
Curated in InnateDB. Organism: Homo sapiens.

APP interacts with SPTAN1 (physical association). coimmunoprecipitation, brain, PMID 16049941
Cleavage reaction involving GZMB and SPTAN1 (protein cleavage; GZMB as enzyme, SPTAN1 as enzyme target). protease assay, T cell, T-lymphocyte cell line, PMID 19103589
EGR1 interacts with SPTAN1 (physical association; SPTAN1 dna). chromatin immunoprecipitation assay, prostate cancer cell line, PMID 19032775
SPTAN1 physically interacts with EMD (physical interaction). affinity chromatography technology, epithelial cell, cervical cancer cell line, PMID 17620012